# Other;SLC;SLC1
Organism: Homo sapiens
Source: Almen2009, classes

Members (7):
- SLC1A1, SLC1A2, SLC1A3, SLC1A4, SLC1A5, SLC1A6, SLC1A7